MPC1L: pathway-derived functional interactions
Reactome functional interaction network. Organism: Homo sapiens.

- MPC1L is functionally linked, without direction, to [same complex] MPC2.